titanium dioxide (part 10 of 13)
Mus musculus, Comparative Toxicogenomics Database, MeSH C009495

- [titanium dioxide co-treated with Azoxymethane co-treated with Dextran Sulfate] results in increased expression of OR4C58 mRNA (PMID 29950665)
- [titanium dioxide co-treated with Azoxymethane co-treated with Dextran Sulfate] results in increased expression of OR4E2 mRNA (PMID 29950665)
- [titanium dioxide co-treated with Azoxymethane co-treated with Dextran Sulfate] affects the expression of OR4E5 mRNA (PMID 29950665)
- [titanium dioxide co-treated with Azoxymethane co-treated with Dextran Sulfate] results in decreased expression of OR4F14D mRNA (PMID 29950665)
- [titanium dioxide co-treated with Azoxymethane co-treated with Dextran Sulfate] results in decreased expression of OR4F15 mRNA (PMID 29950665)
- [titanium dioxide co-treated with Azoxymethane co-treated with Dextran Sulfate] results in decreased expression of OR4F58 mRNA (PMID 29950665)
- [titanium dioxide co-treated with Azoxymethane co-treated with Dextran Sulfate] results in increased expression of OR4G17 mRNA (PMID 29950665)
- [titanium dioxide co-treated with Azoxymethane co-treated with Dextran Sulfate] results in decreased expression of OR4K36 mRNA (PMID 29950665)
- [titanium dioxide co-treated with Azoxymethane co-treated with Dextran Sulfate] results in decreased expression of OR4K44 mRNA (PMID 29950665)
- [titanium dioxide co-treated with Azoxymethane co-treated with Dextran Sulfate] results in increased expression of OR4N5 mRNA (PMID 29950665)
- [titanium dioxide co-treated with Azoxymethane co-treated with Dextran Sulfate] results in decreased expression of OR4P22 mRNA (PMID 29950665)
- [titanium dioxide co-treated with Azoxymethane co-treated with Dextran Sulfate] results in increased expression of OR4Q3 mRNA (PMID 29950665)
- [titanium dioxide co-treated with Azoxymethane co-treated with Dextran Sulfate] results in decreased expression of OR4Z4 mRNA (PMID 29950665)
- [titanium dioxide co-treated with Azoxymethane co-treated with Dextran Sulfate] results in decreased expression of OR51A25 mRNA (PMID 29950665)
- [titanium dioxide co-treated with Azoxymethane co-treated with Dextran Sulfate] affects the expression of OR51A39 mRNA (PMID 29950665)
- [titanium dioxide co-treated with Azoxymethane co-treated with Dextran Sulfate] results in increased expression of OR51A7 mRNA (PMID 29950665)
- [titanium dioxide co-treated with Azoxymethane co-treated with Dextran Sulfate] results in increased expression of OR51A8 mRNA (PMID 29950665)
- [titanium dioxide co-treated with Azoxymethane co-treated with Dextran Sulfate] results in decreased expression of OR51AA2 mRNA (PMID 29950665)
- [titanium dioxide co-treated with Azoxymethane co-treated with Dextran Sulfate] results in increased expression of OR51AA5 mRNA (PMID 29950665)
- [titanium dioxide co-treated with Azoxymethane co-treated with Dextran Sulfate] results in decreased expression of OR51B6 mRNA (PMID 29950665)
- [titanium dioxide co-treated with Azoxymethane co-treated with Dextran Sulfate] results in decreased expression of OR51D1 mRNA (PMID 29950665)
- [titanium dioxide co-treated with Azoxymethane co-treated with Dextran Sulfate] results in decreased expression of OR51E2 mRNA (PMID 29950665)
- [titanium dioxide co-treated with Azoxymethane co-treated with Dextran Sulfate] results in increased expression of OR51G1 mRNA (PMID 29950665)
- [titanium dioxide co-treated with Azoxymethane co-treated with Dextran Sulfate] results in decreased expression of OR51G2 mRNA (PMID 29950665)
- [titanium dioxide co-treated with Azoxymethane co-treated with Dextran Sulfate] results in increased expression of OR51M1 mRNA (PMID 29950665)
- [titanium dioxide co-treated with Azoxymethane co-treated with Dextran Sulfate] results in increased expression of OR51Q1C mRNA (PMID 29950665)
- [titanium dioxide co-treated with Azoxymethane co-treated with Dextran Sulfate] results in decreased expression of OR51V14 mRNA (PMID 29950665)
- [titanium dioxide co-treated with Azoxymethane co-treated with Dextran Sulfate] affects the expression of OR52AE7 mRNA (PMID 29950665)
- [titanium dioxide co-treated with Azoxymethane co-treated with Dextran Sulfate] results in increased expression of OR52B1 mRNA (PMID 29950665)
- [titanium dioxide co-treated with Azoxymethane co-treated with Dextran Sulfate] results in decreased expression of OR52E8 mRNA (PMID 29950665)
- [titanium dioxide co-treated with Azoxymethane co-treated with Dextran Sulfate] results in decreased expression of OR52X1 mRNA (PMID 29950665)
- [titanium dioxide co-treated with Azoxymethane co-treated with Dextran Sulfate] results in increased expression of OR5AC25 mRNA (PMID 29950665)
- [titanium dioxide co-treated with Azoxymethane co-treated with Dextran Sulfate] results in increased expression of OR5AF1 mRNA (PMID 29950665)
- [titanium dioxide co-treated with Azoxymethane co-treated with Dextran Sulfate] results in increased expression of OR5AQ6 mRNA (PMID 29950665)
- [titanium dioxide co-treated with Azoxymethane co-treated with Dextran Sulfate] results in decreased expression of OR5AQ7 mRNA (PMID 29950665)
- [titanium dioxide co-treated with Azoxymethane co-treated with Dextran Sulfate] results in decreased expression of OR5B112 mRNA (PMID 29950665)
- [titanium dioxide co-treated with Azoxymethane co-treated with Dextran Sulfate] results in decreased expression of OR5B123 mRNA (PMID 29950665)
- [titanium dioxide co-treated with Azoxymethane co-treated with Dextran Sulfate] results in increased expression of OR5B12B mRNA (PMID 29950665)
- [titanium dioxide co-treated with Azoxymethane co-treated with Dextran Sulfate] results in decreased expression of OR5B94 mRNA (PMID 29950665)
- [titanium dioxide co-treated with Azoxymethane co-treated with Dextran Sulfate] results in decreased expression of OR5C1 mRNA (PMID 29950665)
- [titanium dioxide co-treated with Azoxymethane co-treated with Dextran Sulfate] results in increased expression of OR5D36 mRNA (PMID 29950665)
- [titanium dioxide co-treated with Azoxymethane co-treated with Dextran Sulfate] results in decreased expression of OR5D41 mRNA (PMID 29950665)
- [titanium dioxide co-treated with Azoxymethane co-treated with Dextran Sulfate] results in increased expression of OR5D47 mRNA (PMID 29950665)
- [titanium dioxide co-treated with Azoxymethane co-treated with Dextran Sulfate] results in decreased expression of OR5E1 mRNA (PMID 29950665)
- [titanium dioxide co-treated with Azoxymethane co-treated with Dextran Sulfate] results in decreased expression of OR5G27 mRNA (PMID 29950665)
- [titanium dioxide co-treated with Azoxymethane co-treated with Dextran Sulfate] results in increased expression of OR5H19 mRNA (PMID 29950665)
- [titanium dioxide co-treated with Azoxymethane co-treated with Dextran Sulfate] affects the expression of OR5H22 mRNA (PMID 29950665)
- [titanium dioxide co-treated with Azoxymethane co-treated with Dextran Sulfate] results in decreased expression of OR5H26 mRNA (PMID 29950665)
- [titanium dioxide co-treated with Azoxymethane co-treated with Dextran Sulfate] results in increased expression of OR5K3 mRNA (PMID 29950665)
- [titanium dioxide co-treated with Azoxymethane co-treated with Dextran Sulfate] results in decreased expression of OR5M13B mRNA (PMID 29950665)
- [titanium dioxide co-treated with Azoxymethane co-treated with Dextran Sulfate] results in increased expression of OR5M5 mRNA (PMID 29950665)
- [titanium dioxide co-treated with Azoxymethane co-treated with Dextran Sulfate] results in decreased expression of OR5P51 mRNA (PMID 29950665)
- [titanium dioxide co-treated with Azoxymethane co-treated with Dextran Sulfate] results in increased expression of OR5P56 mRNA (PMID 29950665)
- [titanium dioxide co-treated with Azoxymethane co-treated with Dextran Sulfate] results in increased expression of OR5P58 mRNA (PMID 29950665)
- [titanium dioxide co-treated with Azoxymethane co-treated with Dextran Sulfate] results in increased expression of OR5P59 mRNA (PMID 29950665)
- [titanium dioxide co-treated with Azoxymethane co-treated with Dextran Sulfate] results in decreased expression of OR5P6 mRNA (PMID 29950665)
- [titanium dioxide co-treated with Azoxymethane co-treated with Dextran Sulfate] results in increased expression of OR5P60 mRNA (PMID 29950665)
- [titanium dioxide co-treated with Azoxymethane co-treated with Dextran Sulfate] results in decreased expression of OR5P76 mRNA (PMID 29950665)
- [titanium dioxide co-treated with Azoxymethane co-treated with Dextran Sulfate] results in increased expression of OR5W11 mRNA (PMID 29950665)
- [titanium dioxide co-treated with Azoxymethane co-treated with Dextran Sulfate] results in decreased expression of OR5W18 mRNA (PMID 29950665)
- [titanium dioxide co-treated with Azoxymethane co-treated with Dextran Sulfate] results in decreased expression of OR5W20 mRNA (PMID 29950665)
- [titanium dioxide co-treated with Azoxymethane co-treated with Dextran Sulfate] results in increased expression of OR5W22 mRNA (PMID 29950665)
- [titanium dioxide co-treated with Azoxymethane co-treated with Dextran Sulfate] results in decreased expression of OR6B13 mRNA (PMID 29950665)
- [titanium dioxide co-treated with Azoxymethane co-treated with Dextran Sulfate] results in decreased expression of OR6B3 mRNA (PMID 29950665)
- [titanium dioxide co-treated with Azoxymethane co-treated with Dextran Sulfate] results in increased expression of OR6B9 mRNA (PMID 29950665)
- [titanium dioxide co-treated with Azoxymethane co-treated with Dextran Sulfate] results in decreased expression of OR6C1B mRNA (PMID 29950665)
- [titanium dioxide co-treated with Azoxymethane co-treated with Dextran Sulfate] results in decreased expression of OR6C2 mRNA (PMID 29950665)
- [titanium dioxide co-treated with Azoxymethane co-treated with Dextran Sulfate] results in increased expression of OR6C211 mRNA (PMID 29950665)
- [titanium dioxide co-treated with Azoxymethane co-treated with Dextran Sulfate] results in decreased expression of OR6C216 mRNA (PMID 29950665)
- [titanium dioxide co-treated with Azoxymethane co-treated with Dextran Sulfate] results in increased expression of OR6C217 mRNA (PMID 29950665)
- [titanium dioxide co-treated with Azoxymethane co-treated with Dextran Sulfate] results in increased expression of OR6C3 mRNA (PMID 29950665)
- [titanium dioxide co-treated with Azoxymethane co-treated with Dextran Sulfate] results in decreased expression of OR6C66 mRNA (PMID 29950665)
- [titanium dioxide co-treated with Azoxymethane co-treated with Dextran Sulfate] affects the expression of OR6C68 mRNA (PMID 29950665)
- [titanium dioxide co-treated with Azoxymethane co-treated with Dextran Sulfate] results in decreased expression of OR6C74 mRNA (PMID 29950665)
- [titanium dioxide co-treated with Azoxymethane co-treated with Dextran Sulfate] results in decreased expression of OR6C8 mRNA (PMID 29950665)
- [titanium dioxide co-treated with Azoxymethane co-treated with Dextran Sulfate] results in decreased expression of OR6F2 mRNA (PMID 29950665)
- [titanium dioxide co-treated with Azoxymethane co-treated with Dextran Sulfate] results in increased expression of OR6K4 mRNA (PMID 29950665)
- [titanium dioxide co-treated with Azoxymethane co-treated with Dextran Sulfate] results in decreased expression of OR6K6 mRNA (PMID 29950665)
- [titanium dioxide co-treated with Azoxymethane co-treated with Dextran Sulfate] results in decreased expression of OR6N2 mRNA (PMID 29950665)
- [titanium dioxide co-treated with Azoxymethane co-treated with Dextran Sulfate] results in increased expression of OR7E174 mRNA (PMID 29950665)
- [titanium dioxide co-treated with Azoxymethane co-treated with Dextran Sulfate] results in decreased expression of OR7E178 mRNA (PMID 29950665)
- [titanium dioxide co-treated with Azoxymethane co-treated with Dextran Sulfate] results in decreased expression of OR7G18 mRNA (PMID 29950665)
- [titanium dioxide co-treated with Azoxymethane co-treated with Dextran Sulfate] results in decreased expression of OR7G25 mRNA (PMID 29950665)
- [titanium dioxide co-treated with Azoxymethane co-treated with Dextran Sulfate] results in increased expression of OR7G29 mRNA (PMID 29950665)
- [titanium dioxide co-treated with Azoxymethane co-treated with Dextran Sulfate] results in increased expression of OR8B1 mRNA (PMID 29950665)
- [titanium dioxide co-treated with Azoxymethane co-treated with Dextran Sulfate] affects the expression of OR8B12 mRNA (PMID 29950665)
- [titanium dioxide co-treated with Azoxymethane co-treated with Dextran Sulfate] results in decreased expression of OR8B12B mRNA (PMID 29950665)
- [titanium dioxide co-treated with Azoxymethane co-treated with Dextran Sulfate] results in increased expression of OR8B12I mRNA (PMID 29950665)
- [titanium dioxide co-treated with Azoxymethane co-treated with Dextran Sulfate] results in decreased expression of OR8B1C mRNA (PMID 29950665)
- [titanium dioxide co-treated with Azoxymethane co-treated with Dextran Sulfate] results in decreased expression of OR8B42 mRNA (PMID 29950665)
- [titanium dioxide co-treated with Azoxymethane co-treated with Dextran Sulfate] results in increased expression of OR8B44 mRNA (PMID 29950665)
- [titanium dioxide co-treated with Azoxymethane co-treated with Dextran Sulfate] results in decreased expression of OR8B46 mRNA (PMID 29950665)
- [titanium dioxide co-treated with Azoxymethane co-treated with Dextran Sulfate] results in decreased expression of OR8B50 mRNA (PMID 29950665)
- [titanium dioxide co-treated with Azoxymethane co-treated with Dextran Sulfate] results in increased expression of OR8D23 mRNA (PMID 29950665)
- [titanium dioxide co-treated with Azoxymethane co-treated with Dextran Sulfate] results in decreased expression of OR8D2B mRNA (PMID 29950665)
- [titanium dioxide co-treated with Azoxymethane co-treated with Dextran Sulfate] results in increased expression of OR8G18 mRNA (PMID 29950665)
- [titanium dioxide co-treated with Azoxymethane co-treated with Dextran Sulfate] results in increased expression of OR8G2 mRNA (PMID 29950665)
- [titanium dioxide co-treated with Azoxymethane co-treated with Dextran Sulfate] affects the expression of OR8G28 mRNA (PMID 29950665)
- [titanium dioxide co-treated with Azoxymethane co-treated with Dextran Sulfate] results in decreased expression of OR8G30 mRNA (PMID 29950665)
- [titanium dioxide co-treated with Azoxymethane co-treated with Dextran Sulfate] results in increased expression of OR8G32 mRNA (PMID 29950665)
- [titanium dioxide co-treated with Azoxymethane co-treated with Dextran Sulfate] results in increased expression of OR8G34 mRNA (PMID 29950665)
- [titanium dioxide co-treated with Azoxymethane co-treated with Dextran Sulfate] results in increased expression of OR8G50 mRNA (PMID 29950665)
- [titanium dioxide co-treated with Azoxymethane co-treated with Dextran Sulfate] results in increased expression of OR8G54 mRNA (PMID 29950665)
- [titanium dioxide co-treated with Azoxymethane co-treated with Dextran Sulfate] results in decreased expression of OR8K17 mRNA (PMID 29950665)
- [titanium dioxide co-treated with Azoxymethane co-treated with Dextran Sulfate] results in decreased expression of OR8K28 mRNA (PMID 29950665)
- [titanium dioxide co-treated with Azoxymethane co-treated with Dextran Sulfate] results in increased expression of OR9A4 mRNA (PMID 29950665)
- [titanium dioxide co-treated with Azoxymethane co-treated with Dextran Sulfate] results in decreased expression of OR9G4 mRNA (PMID 29950665)
- [titanium dioxide co-treated with Azoxymethane co-treated with Dextran Sulfate] results in decreased expression of OR9I1B mRNA (PMID 29950665)
- [titanium dioxide co-treated with Azoxymethane co-treated with Dextran Sulfate] results in increased expression of OR9S13 mRNA (PMID 29950665)
- [titanium dioxide co-treated with Azoxymethane co-treated with Dextran Sulfate] results in decreased expression of OR9S14 mRNA (PMID 29950665)
- Resveratrol promotes the reaction [titanium dioxide results in increased expression of ORM1 mRNA] (PMID 31298478)
- [titanium dioxide co-treated with Azoxymethane co-treated with Dextran Sulfate] results in decreased expression of OSM mRNA (PMID 29950665)
- [titanium dioxide co-treated with Azoxymethane co-treated with Dextran Sulfate] results in decreased expression of OSMR mRNA (PMID 29950665)
- [titanium dioxide co-treated with Azoxymethane co-treated with Dextran Sulfate] results in decreased expression of P2RX5 mRNA (PMID 29950665)
- [titanium dioxide co-treated with Azoxymethane co-treated with Dextran Sulfate] results in decreased expression of P2RX7 mRNA (PMID 29950665)
- [titanium dioxide co-treated with Azoxymethane co-treated with Dextran Sulfate] results in increased expression of P2RY4 mRNA (PMID 29950665)
- [titanium dioxide co-treated with Azoxymethane co-treated with Dextran Sulfate] results in decreased expression of P2RY6 mRNA (PMID 29950665)
- [titanium dioxide co-treated with Azoxymethane co-treated with Dextran Sulfate] results in decreased expression of P3H3 mRNA (PMID 29950665)
- Resveratrol inhibits the reaction [titanium dioxide results in increased expression of P4HA1 mRNA] (PMID 31298478)
- [titanium dioxide co-treated with Azoxymethane co-treated with Dextran Sulfate] results in decreased expression of P4HB mRNA (PMID 29950665)
- [titanium dioxide co-treated with Azoxymethane co-treated with Dextran Sulfate] results in decreased expression of PAG1 mRNA (PMID 29950665)
- [titanium dioxide co-treated with Azoxymethane co-treated with Dextran Sulfate] results in decreased expression of PAK4 mRNA (PMID 29950665)
- [titanium dioxide co-treated with Azoxymethane co-treated with Dextran Sulfate] results in decreased expression of PAOX mRNA (PMID 29950665)
- [titanium dioxide co-treated with Azoxymethane co-treated with Dextran Sulfate] results in decreased expression of PAPPA mRNA (PMID 29950665)
- [titanium dioxide co-treated with Azoxymethane co-treated with Dextran Sulfate] results in increased expression of PAPSS2 mRNA (PMID 29950665)
- [titanium dioxide co-treated with Azoxymethane co-treated with Dextran Sulfate] results in increased expression of PAX4 mRNA (PMID 29950665)
- [titanium dioxide co-treated with Azoxymethane co-treated with Dextran Sulfate] results in increased expression of PAX6 mRNA (PMID 29950665)
- [titanium dioxide co-treated with Azoxymethane co-treated with Dextran Sulfate] results in increased expression of PCCB mRNA (PMID 29950665)
- [titanium dioxide co-treated with Azoxymethane co-treated with Dextran Sulfate] results in decreased expression of PCOLCE mRNA (PMID 29950665)
- [titanium dioxide co-treated with Azoxymethane co-treated with Dextran Sulfate] results in decreased expression of PDE10A mRNA (PMID 29950665)
- [titanium dioxide co-treated with Azoxymethane co-treated with Dextran Sulfate] results in decreased expression of PDE1A mRNA (PMID 29950665)
- [titanium dioxide co-treated with Azoxymethane co-treated with Dextran Sulfate] results in increased expression of PDE1C mRNA (PMID 29950665)
- [titanium dioxide co-treated with Azoxymethane co-treated with Dextran Sulfate] results in increased expression of PDE2A mRNA (PMID 29950665)
- [titanium dioxide co-treated with Azoxymethane co-treated with Dextran Sulfate] results in increased expression of PDE3A mRNA (PMID 29950665)
- [titanium dioxide co-treated with Azoxymethane co-treated with Dextran Sulfate] results in decreased expression of PDE4A mRNA (PMID 29950665)
- [titanium dioxide co-treated with Azoxymethane co-treated with Dextran Sulfate] results in decreased expression of PDE4B mRNA (PMID 29950665)
- [titanium dioxide co-treated with Azoxymethane co-treated with Dextran Sulfate] results in increased expression of PDE7A mRNA (PMID 29950665)
- [titanium dioxide co-treated with Azoxymethane co-treated with Dextran Sulfate] results in decreased expression of PDE7B mRNA (PMID 29950665)
- [titanium dioxide co-treated with Azoxymethane co-treated with Dextran Sulfate] results in decreased expression of PDGFB mRNA (PMID 29950665)
- [titanium dioxide co-treated with Azoxymethane co-treated with Dextran Sulfate] results in decreased expression of PDGFRA mRNA (PMID 29950665)
- [titanium dioxide co-treated with Azoxymethane co-treated with Dextran Sulfate] results in decreased expression of PDGFRB mRNA (PMID 29950665)
- Resveratrol inhibits the reaction [titanium dioxide results in increased expression of PDIA4 mRNA] (PMID 31298478)
- [titanium dioxide co-treated with Azoxymethane co-treated with Dextran Sulfate] results in decreased expression of PDYN mRNA (PMID 29950665)
- Resveratrol inhibits the reaction [titanium dioxide results in increased expression of PEBP1 mRNA] (PMID 31298478)
- [titanium dioxide co-treated with Azoxymethane co-treated with Dextran Sulfate] results in decreased expression of PF4 mRNA (PMID 29950665)
- [titanium dioxide co-treated with Azoxymethane co-treated with Dextran Sulfate] results in increased expression of PGM1 mRNA (PMID 29950665)
- [titanium dioxide co-treated with Azoxymethane co-treated with Dextran Sulfate] results in increased expression of PGM3 mRNA (PMID 29950665)
- [titanium dioxide co-treated with Azoxymethane co-treated with Dextran Sulfate] results in increased expression of PHKA1 mRNA (PMID 29950665)
- [titanium dioxide co-treated with Azoxymethane co-treated with Dextran Sulfate] results in increased expression of PHKB mRNA (PMID 29950665)
- Resveratrol inhibits the reaction [titanium dioxide results in decreased expression of PHYH mRNA] (PMID 31298478)
- [titanium dioxide co-treated with Azoxymethane co-treated with Dextran Sulfate] results in decreased expression of PIK3AP1 mRNA (PMID 29950665)
- [titanium dioxide co-treated with Azoxymethane co-treated with Dextran Sulfate] results in increased expression of PIK3CA mRNA (PMID 29950665)
- Resveratrol inhibits the reaction [titanium dioxide results in increased expression of PIM3 mRNA] (PMID 31298478)
- [titanium dioxide co-treated with Azoxymethane co-treated with Dextran Sulfate] results in increased expression of PKLR mRNA (PMID 29950665)
- [titanium dioxide co-treated with Azoxymethane co-treated with Dextran Sulfate] results in increased expression of PLA2G10 mRNA (PMID 29950665)
- [titanium dioxide co-treated with Azoxymethane co-treated with Dextran Sulfate] results in decreased expression of PLA2G12A mRNA (PMID 29950665)
- [titanium dioxide co-treated with Azoxymethane co-treated with Dextran Sulfate] results in increased expression of PLA2G12B mRNA (PMID 29950665)
- [titanium dioxide co-treated with Azoxymethane co-treated with Dextran Sulfate] results in increased expression of PLA2G2C mRNA (PMID 29950665)
- [titanium dioxide co-treated with Azoxymethane co-treated with Dextran Sulfate] results in decreased expression of PLA2G2E mRNA (PMID 29950665)
- [titanium dioxide co-treated with Azoxymethane co-treated with Dextran Sulfate] results in decreased expression of PLA2G2F mRNA (PMID 29950665)
- [titanium dioxide co-treated with Azoxymethane co-treated with Dextran Sulfate] results in decreased expression of PLA2G4F mRNA (PMID 29950665)
- [titanium dioxide co-treated with Azoxymethane co-treated with Dextran Sulfate] results in decreased expression of PLAT mRNA (PMID 29950665)
- [titanium dioxide co-treated with Azoxymethane co-treated with Dextran Sulfate] results in decreased expression of PLAU mRNA (PMID 29950665)
- [titanium dioxide co-treated with Azoxymethane co-treated with Dextran Sulfate] results in decreased expression of PLAUR mRNA (PMID 29950665)
- [titanium dioxide co-treated with Azoxymethane co-treated with Dextran Sulfate] results in decreased expression of PLCB2 mRNA (PMID 29950665)
- [titanium dioxide co-treated with Azoxymethane co-treated with Dextran Sulfate] results in increased expression of PLCB4 mRNA (PMID 29950665)
- [titanium dioxide co-treated with Azoxymethane co-treated with Dextran Sulfate] results in increased expression of PLCE1 mRNA (PMID 29950665)
- [titanium dioxide co-treated with Azoxymethane co-treated with Dextran Sulfate] results in decreased expression of PLEK mRNA (PMID 29950665)
- Resveratrol inhibits the reaction [titanium dioxide results in increased expression of PLEKHF1 mRNA] (PMID 31298478)
- [titanium dioxide co-treated with Azoxymethane co-treated with Dextran Sulfate] results in decreased expression of PLG mRNA (PMID 29950665)
- Resveratrol inhibits the reaction [titanium dioxide results in increased expression of PLIN4 mRNA] (PMID 31298478)
- [titanium dioxide co-treated with Azoxymethane co-treated with Dextran Sulfate] results in decreased expression of PLOD2 mRNA (PMID 29950665)
- Resveratrol inhibits the reaction [titanium dioxide results in increased expression of PLXNA2 mRNA] (PMID 31298478)
- [titanium dioxide co-treated with Azoxymethane co-treated with Dextran Sulfate] results in increased expression of PMM2 mRNA (PMID 29950665)
- [titanium dioxide co-treated with Azoxymethane co-treated with Dextran Sulfate] results in decreased expression of PNLIPRP1 mRNA (PMID 29950665)
- [titanium dioxide co-treated with Azoxymethane co-treated with Dextran Sulfate] results in increased expression of PPARA mRNA (PMID 29950665)
- [titanium dioxide co-treated with Azoxymethane co-treated with Dextran Sulfate] results in increased expression of PPARD mRNA (PMID 29950665)
- [titanium dioxide co-treated with Azoxymethane co-treated with Dextran Sulfate] results in increased expression of PPARG mRNA (PMID 29950665)
- Resveratrol inhibits the reaction [titanium dioxide results in increased expression of PPP1R3B mRNA] (PMID 31298478)
- [titanium dioxide co-treated with Azoxymethane co-treated with Dextran Sulfate] results in decreased expression of PPP3CC mRNA (PMID 29950665)
- [titanium dioxide co-treated with Azoxymethane co-treated with Dextran Sulfate] results in decreased expression of PPY mRNA (PMID 29950665)
- [titanium dioxide co-treated with Azoxymethane co-treated with Dextran Sulfate] results in decreased expression of PRKACB mRNA (PMID 29950665)
- [titanium dioxide co-treated with Azoxymethane co-treated with Dextran Sulfate] results in increased expression of PRKAG2 mRNA (PMID 29950665)
- [titanium dioxide co-treated with Azoxymethane co-treated with Dextran Sulfate] results in increased expression of PRKCA mRNA (PMID 29950665)
- [titanium dioxide co-treated with Azoxymethane co-treated with Dextran Sulfate] results in decreased expression of PRKCB mRNA (PMID 29950665)
- [titanium dioxide co-treated with Azoxymethane co-treated with Dextran Sulfate] results in decreased expression of PRKCQ mRNA (PMID 29950665)
- [titanium dioxide co-treated with Azoxymethane co-treated with Dextran Sulfate] results in increased expression of PRKG2 mRNA (PMID 29950665)
- [titanium dioxide co-treated with Azoxymethane co-treated with Dextran Sulfate] results in decreased expression of PRL3B1 mRNA (PMID 29950665)
- [titanium dioxide co-treated with Azoxymethane co-treated with Dextran Sulfate] results in decreased expression of PRL3D1 mRNA (PMID 29950665)
- [titanium dioxide co-treated with Azoxymethane co-treated with Dextran Sulfate] results in increased expression of PRL6A1 mRNA (PMID 29950665)
- [titanium dioxide co-treated with Azoxymethane co-treated with Dextran Sulfate] results in increased expression of PRLR mRNA (PMID 29950665)
- [titanium dioxide co-treated with Azoxymethane co-treated with Dextran Sulfate] results in increased expression of PROC mRNA (PMID 29950665)
- [titanium dioxide co-treated with Azoxymethane co-treated with Dextran Sulfate] results in decreased expression of PROS1 mRNA (PMID 29950665)
- [titanium dioxide co-treated with Azoxymethane co-treated with Dextran Sulfate] results in decreased expression of PRSS2 mRNA (PMID 29950665)
- [titanium dioxide co-treated with Azoxymethane co-treated with Dextran Sulfate] results in decreased expression of PRSS3 mRNA (PMID 29950665)
- [titanium dioxide co-treated with Azoxymethane co-treated with Dextran Sulfate] results in decreased expression of PRXL2B mRNA (PMID 29950665)
- [titanium dioxide co-treated with Azoxymethane co-treated with Dextran Sulfate] results in increased expression of PSEN1 mRNA (PMID 29950665)
- [titanium dioxide co-treated with Azoxymethane co-treated with Dextran Sulfate] results in decreased expression of PSTPIP1 mRNA (PMID 29950665)
- [titanium dioxide co-treated with Azoxymethane co-treated with Dextran Sulfate] results in decreased expression of PTAFR mRNA (PMID 29950665)
- [titanium dioxide co-treated with Azoxymethane co-treated with Dextran Sulfate] results in decreased expression of PTGDR2 mRNA (PMID 29950665)
- [titanium dioxide co-treated with Azoxymethane co-treated with Dextran Sulfate] results in decreased expression of PTGDS mRNA (PMID 29950665)
- [titanium dioxide co-treated with Azoxymethane co-treated with Dextran Sulfate] results in decreased expression of PTGER2 mRNA (PMID 29950665)
- [titanium dioxide co-treated with Azoxymethane co-treated with Dextran Sulfate] results in increased expression of PTGER3 mRNA (PMID 29950665)
- [titanium dioxide co-treated with Azoxymethane co-treated with Dextran Sulfate] results in decreased expression of PTGER4 mRNA (PMID 29950665)
- [titanium dioxide co-treated with Azoxymethane co-treated with Dextran Sulfate] results in decreased expression of PTGES mRNA (PMID 29950665)
- [titanium dioxide co-treated with Azoxymethane co-treated with Dextran Sulfate] results in decreased expression of PTGFR mRNA (PMID 29950665)
- [titanium dioxide co-treated with Azoxymethane co-treated with Dextran Sulfate] results in decreased expression of PTGIR mRNA (PMID 29950665)
- [titanium dioxide co-treated with Azoxymethane co-treated with Dextran Sulfate] results in decreased expression of PTGIS mRNA (PMID 29950665)
- [titanium dioxide co-treated with Azoxymethane co-treated with Dextran Sulfate] results in decreased expression of PTGR1 mRNA (PMID 29950665)
